Oviedomycin biosynthetic gene cluster (DoBISCUIT)

Organism: Streptomyces antibioticus; strain ATCC 11891

Genes, in cluster order
- gltX (Ovied_00010, AJ632203 2-1219, +): putative glutamate--tRNA ligase(fragment) putative glutamyl-tRNA synthetase(fragment). 5.1 general function
- Ovied_00020 (AJ632203 1861-1226, -): pyridoxamine 5'-phosphate oxidase-like FMN-binding domain protein. 5.2 function unknown
  note: ORF2
  PMID 15368568: Genetic organization of the biosynthetic gene cluster for the antitumor angucycline oviedomycin in Streptomyces antibioticus ATCC 11891. (Chembiochem. , 2004) Curator's comment: oviedomycin生合成gene clusterの報告。 ORF2: predicted flavin-nucleotide-binding protein structurally related to pyridoxine 5'-phosphate oxidase このORFは、おそらくoviedomycin生合成に関連しないと述べられている。 Family/Domain FD IPR011576 Curator's comment: [IPR011576] Pyridoxamine 5'-phosphate oxidase-like, FMN-binding domain (Domain) function; pyridoxamine-phosphate oxidase activity, FMN binding
- Ovied_00030 (AJ632203 2224-1862, -): putative ArsR family transcriptional regulator. 4.1 transcriptional regulator
  note: ORF3
  PMID 15368568: Genetic organization of the biosynthetic gene cluster for the antitumor angucycline oviedomycin in Streptomyces antibioticus ATCC 11891. (Chembiochem. , 2004) Curator's comment: oviedomycin生合成gene clusterの報告。 ORF3: ArsR family repressor このORFは、おそらくoviedomycin生合成に関連しないと述べられている。 Family/Domain FD IPR001845 Curator's comment: [IPR001845] HTH transcriptional regulator, ArsR (Domain)
- ovmE (Ovied_00040, AJ632203 2389-3627, +): putative major facilitator superfamily transporter. 4.3 transport
  PMID 15368568: Genetic organization of the biosynthetic gene cluster for the antitumor angucycline oviedomycin in Streptomyces antibioticus ATCC 11891. (Chembiochem. , 2004) Curator's comment: oviedomycin生合成gene clusterの報告。 OvmE: permease of the major facilitator superfamily ovmEについては配列解析のみ。 oviedomycinを産生株から排出し、自己抵抗性を与えうる。 Related Reference ACC Q0GQS6 PmId Curator's comment: Blast 128th, id32%, 1e-41 Bacillus amyloliquefaciens_pbuE Purine efflux pump pbuE we obtained direct evidence for the involvement of PbuE in efflux of not only purine bases, but also purine ribonucleosides. ACC P31141 PmId PMID 1779766: ( , ) Curator's comment: Streptomyces lividans_cmlR Chloramphenicol resistance protein Blast id35.51%, 3e-22, score100 遺伝子的に不安定なStreptomyces lividans 1326のchloramphenicol resistance geneがクローニングされ、特徴づけされた。この遺伝子、そして隣接するDNA領域は自発的に失われたり、変異体の中で増幅したりする。chloramphenicolはacetyltransferaseや他の酵素によって修飾されず(chloramphenicolはacetylationによって不活化されるので今は不活化されないことを示す)、しかも抵抗株のリボソームはchloramphenicolに対して感受性がある。resistance geneは12TMSsのalpha-helicesを持つと推測される疎水性タンパクをコードし、tetracycline efflux membrane proteinに似ている。
- ovmX (Ovied_00050, AJ632203 3855-4688, +): hypothetical protein. 5.4 hypothetical protein
  PMID 15368568: Genetic organization of the biosynthetic gene cluster for the antitumor angucycline oviedomycin in Streptomyces antibioticus ATCC 11891. (Chembiochem. , 2004) Curator's comment: oviedomycin生合成gene clusterの報告。 OvmX: unknown
- ovmY (Ovied_00060, AJ632203 4685-5332, +): putative TetR family transcriptional regulator. 4.1 transcriptional regulator
  PMID 15368568: Genetic organization of the biosynthetic gene cluster for the antitumor angucycline oviedomycin in Streptomyces antibioticus ATCC 11891. (Chembiochem. , 2004) Curator's comment: OvmY: transcriptional repressor for resistance permease oviedomycin生合成gene clusterの報告。 ovmYについては配列解析のみ。 たいていMFS permeaseの発現を調節するTetR familyのtranscriptional repressorに似ているので、oviedomycin export permeaseと予測されるOvmEのtranscriptional regulatorとしてOvmYを提唱する。 Related Reference ACC Q6TLJ3 PmId PMID 15033239: Identification and characterization of pltZ, a gene involved in the repression of pyoluteorin biosynthesis in Pseudomonas sp. M18. (FEMS Microbiol Lett. , 2004) Curator's comment: Blast 318th, id28%, 4e-05 Pseudomonas sp. M18_pltZ PltZ pltZの同定、シークエンス、特徴づけ。 pltZ破壊mutantはpyoluteorin産生を4.4倍に拡大。 このpyoluteorin生合成でのpltZのnegative regulationは、multiplied pltZ gene dosage experimentsと pltA'-'lacZ translational fusion analysesによってさらに確かめられた。 Family/Domain FD IPR001647 Curator's comment: [IPR001647] Transcription regulator, TetR-like, DNA-binding, bacterial/archaeal (Domain)
- ovmZ (Ovied_00070, AJ632203 6259-5534, -): hypothetical protein. 5.4 hypothetical protein
  PMID 15368568: Genetic organization of the biosynthetic gene cluster for the antitumor angucycline oviedomycin in Streptomyces antibioticus ATCC 11891. (Chembiochem. , 2004) Curator's comment: oviedomycin生合成gene clusterの報告。 OvmZ: unknown
- ovmR (Ovied_00080, AJ632203 6760-7527, +): putative IclR family transcriptional regulator. 4.1 transcriptional regulator
  PMID 15368568: Genetic organization of the biosynthetic gene cluster for the antitumor angucycline oviedomycin in Streptomyces antibioticus ATCC 11891. (Chembiochem. , 2004) Curator's comment: OvmR: transcriptional regulator oviedomycin生合成gene clusterの報告。 OvmRについては配列解析のみ。 OvmRは、IclR domainを保存。 oviedomycin調節で役割を果たしうる。 Family/Domain FD IPR005471, IPR014757 Curator's comment: [IPR005471] Transcription regulator IclR, N-terminal (Domain) [IPR014757] Transcription regulator IclR, C-terminal (Domain)
- ovmOI (Ovied_00090, AJ632203 7963-9447, +): 4a,12b-dehydratase/C-12 hydroxylase. 3.4 other modification
  PMID 15368568: Genetic organization of the biosynthetic gene cluster for the antitumor angucycline oviedomycin in Streptomyces antibioticus ATCC 11891. (Chembiochem. , 2004) PMID 18988223: Elucidation of oxygenation steps during oviedomycin biosynthesis and generation of derivatives with increased antitumor activity. (Chembiochem. , 2009) Curator's comment: [PMID:15368568](2004) OvmOI: ring C oxygenase oviedomycin生合成gene clusterの報告。 ovmOI については配列解析のみ。 -- [PMID:18988223](2009) FAD-dependent oxygenase genes (ovmOI, ovmOII, and ovmOIII)の解析。 PKS、cyclase, aromatase, and reductase genesと共にこれらFAD-dependent oxygenasesの異なる組み合わせを持ったplasmidsを構築してS.albusに導入して産物解析。 ovmPKS + ovmT + ovmA + ovmC + ovmOI で、rabelomycinとその派生体5-hydroxyrabelomycinを蓄積。これらはringCでquinone構造を持つので、OvmOI はC-12でのoxygenationを担う。 またOvmOI 存在下で形成された化合物は4a,12b-enoyl結合も含むので、dehydratase活性も持っているようだ。 初めにringAでの2,3-二重結合を生成し、再編成の後、最終的に4a,12b-二重結合を生成すると提唱している。 Related Reference ACC Q9ZGD9 NITE Lando_00010 PmId PMID 22633416: Tailoring enzymes involved in the biosynthesis of angucyclines contain latent context-dependent catalytic activities. (Chem Biol. , 2012) PMID 22454092: Elucidation of post-PKS tailoring steps involved in landomycin biosynthesis. (Org Biomol Chem. , 2012) Curator's comment: Blast 15th, id62%, 1e-161 Streptomyces cyanogenus_lanE Oxygenase homolog [DoBISCUIT]C-12 hydroxylase/4a,12b-dehydratase -- [PMID: 22633416](2012) LanE(C-12 hydroxylation)-LanV(C-6 ketoreduction)-LanE(C-4a/C-12b dehydration)の順に働き、2,3-dehydro-U
- ovmC (Ovied_00100, AJ632203 9556-9888, +): putative cyclase. angucycline; 3.4 other modification
  PMID 15368568: Genetic organization of the biosynthetic gene cluster for the antitumor angucycline oviedomycin in Streptomyces antibioticus ATCC 11891. (Chembiochem. , 2004) Curator's comment: oviedomycin生合成gene clusterの報告。 OvmC: cyclase 配列解析のみ。 C14-C17 and C2-C19でのfinal rings形成に必要なcyclaseであると提唱されている。 Related Reference ACC Q9XCV6 NITE Jado_00070 PmId PMID 11520231: Production of aromatic minimal polyketides by the daunorubicin polyketide synthase genes reveals the incompatibility of the heterologous DpsY and JadI cyclases. (J Nat Prod. , 2001) Curator's comment: Blast 4th, id83%, 2e-47 Streptomyces venezuelae_jadI Jadomycin polyketide synthase cyclase -- [PMIDなし]Functional Characterization of the jadI Gene As a Cyclase Forming Angucyclinones. J. Am. Chem. Soc., 1999; 121, 1786-1794 jad genes + jadI があるときのみangucyclinones(UWM6, rabelomycin)が形成された。 tcm genes + jadI ではできない。 -- [PMID: 11520231](2001) jadomycinと同様に9-keto還元されたpolyketideから合成されるDNRのcyclase DpsYとと比較検討。 tcmI のときと同様の結果。 -- どちらの論文でも提唱経路でJadI に割り当てられているのは、3rd+4th ring形成と、UWM6の4a-dehydrationだが、後の報告で4a-dehydrationはJadHが担うことがわかっている。 ACC Q93LY5 PmId PMID 12654660: Engineering anthracycline biosynthesis toward angucyclines. (Antimicrob Agents Chemother. , 2003) Curator's comment: Blast 9th, id81%, 4e-45 Streptomyces sp. PGA64_pgaF Polyketide cyclase PgaF anthracyclineであるnogalamycinの早期生合成遺伝子を含んだgene cassetteへpgaFを追加すると、angucyclinone代謝産物(rabelomycinとその前駆体UWM6)をもたらす。 aclacinomycin生合成での珍しいpropionate starter unitを特定するaknE2 and aknFを
- ovmP (Ovied_00110, AJ632203 9885-11009, +): polyketide synthase beta-ketoacyl synthase subunit. type II PKS; 1.1 PKS
  domain order (lower case is inactive): KS
  PMID 15368568: Genetic organization of the biosynthetic gene cluster for the antitumor angucycline oviedomycin in Streptomyces antibioticus ATCC 11891. (Chembiochem. , 2004) Curator's comment: oviedomycin生合成gene clusterの報告。 OvmP: ketoacyl synthase alpha 配列解析のみ。 特徴的なCys174 and Gln166を保存している。 ovmP, ovmK, ovmSはtype II minimal PKSをコードする。 starter acetyl-CoAとmalonyl-CoA 9つからdecaketideを合成する。 Related Reference ACC Q56163 NITE Jado_00080 PmId PMID 9224566: Iterative type II polyketide synthases, cyclases and ketoreductases exhibit context-dependent behavior in the biosynthesis of linear and angular decapolyketides. (Chem Biol. , 1997) PMID 15817470: Functional analyses of oxygenases in jadomycin biosynthesis and identification of JadH as a bifunctional oxygenase/dehydrase. (J Biol Chem. , 2005) PMID 15776503: The oxidative ring cleavage in jadomycin biosynthesis: a multistep oxygenation cascade in a biosynthetic black box. (Chembiochem. , 2005) Curator's comment: Blast 12th, id89%, 1e-176 Streptomyces venezuelae_jadA Jadomycin polyketide ketosynthase -- [PMID: 9224566](1997) minimal PKS + KR + CYCをjadomycin, daunorubicin, tetracenomycinのgenesで構成し、そのplasmid発現株での産物を解析。 jadAもKS-alphaとして使用されている。 -- [PMID: 15817470](2005) jadA In-frame Deletion Mutant作成。このmutantはjadomycin B産生見られないが、UWM6 and 2,3-dehydro-UWM6からjadomycin A or Bへの変換可能。 -- [PMID: 15776503](2005) repressor gene jadR2を不活化してPKS後修飾genesが過剰発現されるようにしたS. venezuelae VS662で、ketosynthase gene jadAを不活化。この株はjadomycinsや関連物質を非産生。
- ovmK (Ovied_00120, AJ632203 11006-12229, +): polyketide synthase chain length factor subunit. type II PKS; 1.1 PKS
  domain order (lower case is inactive): CLF
  PMID 15368568: Genetic organization of the biosynthetic gene cluster for the antitumor angucycline oviedomycin in Streptomyces antibioticus ATCC 11891. (Chembiochem. , 2004) Curator's comment: oviedomycin生合成gene clusterの報告。 OvmK: ketoacyl synthase beta 特徴的なCys174 and Gln166を保存している。 ovmP, ovmK, ovmSはtype II minimal PKSをコードする。 starter acetyl-CoAとmalonyl-CoA 9つからdecaketideを合成する。 ovmK deletion mutantはoviedomycin非産生。 このmutantにおいて気菌糸、胞子形成には影響がなかった。 よってS. antibioticusにおけるoviedomycin産生と細胞分化の間の直接的関係が除外された。 Related Reference ACC Q56164 NITE Jado_00090 PmId PMID 7881555: Cloning and characterization of polyketide synthase genes for jadomycin B biosynthesis in Streptomyces venezuelae ISP5230. (Microbiology. , 1994) PMID 9224566: Iterative type II polyketide synthases, cyclases and ketoreductases exhibit context-dependent behavior in the biosynthesis of linear and angular decapolyketides. (Chem Biol. , 1997) Curator's comment: Blast 7th, id79%, 1e-175 Streptomyces venezuelae_jadB Chain length determinant --- [PMID:7881555](1994) ORF2(=JadBに相当)は配列解析からtype II PKSのCLFであると提唱されている。 ORF2-ORF4領域を含んだplasmidの染色体DNAへの組み込みは、jadomycin B産生を激しく抑制したが、成長や胞子色素沈着には影響なし。 -- [PMID: 9224566](1997) minimal PKS + KR + CYCをjadomycin, daunorubicin, tetracenomycinのgenesで構成し、そのplasmid発現株での産物を解析。 jadBもKS-betaとして使用されている。
- ovmS (Ovied_00130, AJ632203 12310-12582, +): polyketide synthase acyl carrier protein subunit. type II PKS; 1.1 PKS
  domain order (lower case is inactive): ACP
  PMID 15368568: Genetic organization of the biosynthetic gene cluster for the antitumor angucycline oviedomycin in Streptomyces antibioticus ATCC 11891. (Chembiochem. , 2004) Curator's comment: oviedomycin生合成gene clusterの報告。 OvmS: acyl carrier protein 配列解析のみ。 4'-phosphopantetheine attachment siteに関連したSer144保存あり。 ovmP, ovmK, ovmSはtype II minimal PKSをコードする。 starter acetyl-CoAとmalonyl-CoA 9つからdecaketideを合成する。 Related Reference ACC Q56165 NITE Jado_00100 PmId PMID 7881555: Cloning and characterization of polyketide synthase genes for jadomycin B biosynthesis in Streptomyces venezuelae ISP5230. (Microbiology. , 1994) PMID 9224566: Iterative type II polyketide synthases, cyclases and ketoreductases exhibit context-dependent behavior in the biosynthesis of linear and angular decapolyketides. (Chem Biol. , 1997) Curator's comment: Blast 3rd, id72%, 8e-27 Streptomyces venezuelae_acp(jadC) Acyl carrier protein -- [PMID:7881555](1994) ORF3(=JadC)は配列解析からtype II PKSのACPであると提唱されている。 ORF2-ORF4領域を含んだplasmidの染色体DNAへの組み込みは、jadomycin B産生を激しく抑制したが、成長や胞子色素沈着には影響なし。 -- [PMID: 9224566](1997) minimal PKS + KR + CYCをjadomycin, daunorubicin, tetracenomycinのgenesで構成し、そのplasmid発現株での産物を解析。 jadCもACPとして使用されている。
- ovmT (Ovied_00140, AJ632203 12706-13488, +): putative polyketide C-9 ketoreductase. 3.3 modification reduction
  note: actIII homologue
  PMID 15368568: Genetic organization of the biosynthetic gene cluster for the antitumor angucycline oviedomycin in Streptomyces antibioticus ATCC 11891. (Chembiochem. , 2004) Curator's comment: oviedomycin生合成gene clusterの報告。 OvmT: C9-ketoreductase 配列解析のみ。 short-chain alcohol dehydrogenase domainを含む。 たぶん新生polyketide鎖のC9 keto基をOH基に還元する。 これは続いて起こるaromatizationのために必要な修飾である。 Related Reference ACC Q56166 NITE Jado_00110 PmId PMID 7881555: Cloning and characterization of polyketide synthase genes for jadomycin B biosynthesis in Streptomyces venezuelae ISP5230. (Microbiology. , 1994) PMID 9224566: Iterative type II polyketide synthases, cyclases and ketoreductases exhibit context-dependent behavior in the biosynthesis of linear and angular decapolyketides. (Chem Biol. , 1997) Curator's comment: Blast 2nd, id90%, 1e-130 Streptomyces venezuelae_ORF5(jadE) Ketoreductase -- [PMID:7881555](1994) ORF5(=jadEに相当)は配列解析からketoreductaseであると提唱されている。 ORF2-ORF4領域(ORF5も含まれる)を含んだplasmidの染色体DNAへの組み込みは、jadomycin B産生を激しく抑制したが、成長や胞子色素沈着には影響なし。 -- [PMID: 9224566](1997) minimal PKS + KR + CYCをjadomycin, daunorubicin, tetracenomycinのgenesで構成し、 そのplasmid発現株での産物を解析。 JadEはdecaketideだけでなく、octaketideも還元できる。
- ovmA (Ovied_00150, AJ632203 13516-14463, +): putative cyclase/dehydratase. 1st ring; 3.4 other modification
  PMID 15368568: Genetic organization of the biosynthetic gene cluster for the antitumor angucycline oviedomycin in Streptomyces antibioticus ATCC 11891. (Chembiochem. , 2004) Curator's comment: oviedomycin生合成gene clusterの報告。 OvmA: aromatase 配列解析のみ。 2つのcyclase domainを含む。 最初の2環の形成の際に、cyclase/aromataseとして働くと信じられている。 Related Reference ACC Q56167 NITE Jado_00120 PmId PMID 7881555: Cloning and characterization of polyketide synthase genes for jadomycin B biosynthesis in Streptomyces venezuelae ISP5230. (Microbiology. , 1994) PMID 9224566: Iterative type II polyketide synthases, cyclases and ketoreductases exhibit context-dependent behavior in the biosynthesis of linear and angular decapolyketides. (Chem Biol. , 1997) Curator's comment: Blast 9th, id77%, 1e-134 Streptomyces venezuelae_jadD Bifunctional cyclase/dehydrase -- [PMID:7881555](1994) ORF4(=jadDに相当)は配列解析からbifunctional cyclase/dehydraseであると提唱されている。 ORF2-ORF4領域を含んだplasmidの染色体DNAへの組み込みは、jadomycin B産生を激しく抑制したが、成長や胞子色素沈着には影響なし。 -- [PMID: 9224566](1997) minimal PKS + KR + CYCをjadomycin, daunorubicin, tetracenomycinのgenesで構成し、 そのplasmid発現株での産物を解析。 JadD, DpsFの両cyclasesは、C-9で還元されたdecaketidesの位置特異的なfirst-ring cyclase/dehydrasesであることが示された。
- ovmOII (Ovied_00160, AJ632203 14453-15925, +): 2,3-dehydratase. 3.4 other modification
  PMID 15368568: Genetic organization of the biosynthetic gene cluster for the antitumor angucycline oviedomycin in Streptomyces antibioticus ATCC 11891. (Chembiochem. , 2004) PMID 18988223: Elucidation of oxygenation steps during oviedomycin biosynthesis and generation of derivatives with increased antitumor activity. (Chembiochem. , 2009) Curator's comment: [PMID:15368568](2004) OvmOII: oxygenase oviedomycin生合成gene clusterの報告。 ovmOII については配列解析のみ。 -- [PMID:18988223](2009) FAD-dependent oxygenase genes (ovmOI, ovmOII, and ovmOIII)の解析。 PKS、cyclase, aromatase, and reductase genesと共にこれらFAD-dependent oxygenasesの異なる組み合わせを持ったplasmidsを構築して産物解析。 OvmOII は2,3-dehydratase活性を持つことが分かった。 また、ovmOII があってもovmOIII がないとOvmOI によるC-12 oxygenation以外のoxygenationは追加されないので、OvmOII が担うと思われるC-4 oxygenationは、OvmOIII が同時に存在する必要があると考えられる。 この仮説において、OvmOII はbifunctional oxygenase/dehydrataseとして働く。 Related Reference ACC Q6DV92 NITE Lando_00080 PmId PMID 15651811: Identification of the function of gene lndM2 encoding a bifunctional oxygenase-reductase involved in the biosynthesis of the antitumor antibiotic landomycin E by Streptomyces globisporus 1912 supports the originally assigned structure for landomycinone. (J Org Chem. , 2005) PMID 22454092: Elucidation of post-PKS tailoring steps involved in landomycin biosynthesis. (Org Biomol Chem. , 2012) Curator's comment: Blast 3rd, id66%, 1e-168, C末余る[8-493]/743 Streptomyces cyanogenus Bifunctional oxygenase-reductase protein LanM2 --- [PMID: 15651811](2005) landom
- ovmOIII (Ovied_00170, AJ632203 15945-17465, +): hydroxylase. 3.1 modification hydroxylation
  PMID 15368568: Genetic organization of the biosynthetic gene cluster for the antitumor angucycline oviedomycin in Streptomyces antibioticus ATCC 11891. (Chembiochem. , 2004) PMID 18988223: Elucidation of oxygenation steps during oviedomycin biosynthesis and generation of derivatives with increased antitumor activity. (Chembiochem. , 2009) Curator's comment: [PMID:15368568](2004) OvmOIII: oxygenase oviedomycin生合成gene clusterの報告。 ovmOIII については配列解析のみ。 -- [PMID:18988223](2009) FAD-dependent oxygenase genes (ovmOI, ovmOII, and ovmOIII)の解析。 PKS、cyclase, aromatase, and reductase genesと共にこれらFAD-dependent oxygenasesの異なる組み合わせを持ったplasmidsを構築して産物解析。 ovmOIII 以外のoviedomycin生合成必須遺伝子を組み込まれたS.albus株は、5-hydroxy-dehydrorabelomycinを蓄積。(C-5 hydroxylationはOvmOI またはhost geneによる) ovmOII 以外のoviedomycin生合成必須遺伝子を組み込まれたS.albus株は、rabelomycinと9-hydroxyrabelomycinを蓄積。 これらはOvmOIII があるのにC-2 OH基を持たない。 この結果からOvmIII は、aromatic ringAでないとC-2 hydroxylationできず、その代りにC-9をhydroxylateすると述べている。
- ovmF (Ovied_00180, AJ632203 17521-18402, +): putative phosphopantetheinyl transferase. 1.4 Other
  PMID 15368568: Genetic organization of the biosynthetic gene cluster for the antitumor angucycline oviedomycin in Streptomyces antibioticus ATCC 11891. (Chembiochem. , 2004) Curator's comment: OvmF: phosphopantetheinyl transferase, lipid-polyketide-metabolism oviedomycin生合成gene clusterの報告。 OvmFについては配列解析のみ。 Related Reference ACC Q9L7M4 NITE Jado_00180 PmId PMID 11390684: Cloning and functional analysis of a phosphopantetheinyl transferase superfamily gene associated with jadomycin biosynthesis in Streptomyces venezuelae ISP5230. (Microbiology. , 2001) Curator's comment: Blast 8th, id46%, 4e-41, gapあり Streptomyces venezuelae_jadM Phosphopantetheinyl transferase jadomycin B 生産菌Streptomyces venezuelae ISP5230にあるjadMをE.coliにて発現、クローニング。 jadM欠損株は、jadomycin生産がwild-typeの2-5%程度に落ちた。 また、この欠損株の生育は良く、chloramphenicolの生産には変化がなかったことから、jadMがコードしているholo-ACP synthaseはjadomycin B合成の初期段階に関与しているのではないかと言っている。 holo-ACP synthaseであるというのは配列解析(その他PPTaseとのalignment、系統樹)から。 ACC Q9RFL1 NITE Myxo_00010 PmId PMID 10601310: New lessons for combinatorial biosynthesis from myxobacteria. The myxothiazol biosynthetic gene cluster of Stigmatella aurantiaca DW4/3-1. (J Biol Chem. , 1999) PMID 11134965: The mtaA gene of the myxothiazol biosynthetic gene cluster from Stigmatella aurantiaca DW4/3-1 encodes a phosphopantetheinyl transferase that activates polyketide synthases and polypeptide synthetases. (J Biochem. , 2001) Curator's comment: Blast 68th, id32%, 2e-13, gapあり Stigmatella aurantiaca_mtaA MtaA [Myxo_00010]
- ovmG (Ovied_00190, AJ632203 18386-19930, +): acyl-CoA carboxylase beta subunit. malonyl-CoA; 2.1 modification addition of extender units; EC 6.4.1.-
  PMID 15368568: Genetic organization of the biosynthetic gene cluster for the antitumor angucycline oviedomycin in Streptomyces antibioticus ATCC 11891. (Chembiochem. , 2004) PMID 24148183: Engineering precursor metabolite pools for increasing production of antitumor mithramycins in Streptomyces argillaceus. (Metab Eng. , 2013) Curator's comment: [PMID: 15368568](2004) OvmG: acetyl-CoA carboxylase, beta-chain (carboxyl transferase subunit), lipid metaborism oviedomycin生合成gene clusterの報告。 OvmGについては配列解析のみ。 OvmG and OvmHは、acetyl-CoA carboxylase complexのbeta- and alpha-chainsに似ている。 この酵素複合体が担うのはacetyl-CoA→malonyl-CoAへの変換。 他のangucycline生合成clusterでも、ひとつまたは両方のsubunitをコードする遺伝子が見られる。 ovmH-less cosmid clone = cosAB50は通常と変わらぬ比率のoviedomycinを産生する(これは[PMID:12027768]での結果)のでoviedomycin生合成に全く必須ではないが、もっと効率的な過程には必要なのかもしれない。 --- [PMID: 24148183](2013) mithramycin産生改善を目的とした論文。 mithramycinのpolyketide aglyconeはmalonyl-CoAを縮合して形成される。そのため、malonyl-CoAを合成するacetyl-CoA carboxylase(ACC)を過剰発現することでmalonyl-CoAの細胞内プールを増やし、mithramycin産生を拡大しようとした。 oviedomycin gene clusterは、ACCのβ- and α-chainsにとても似たタンパクをコードする2つの遺伝子(ovmG and ovmH)を含むことがわかっている。oviedomycin DNA配列のより深い解析から、ACCのputative ε-chainをコードするだろう3つめの遺伝子の存在がovmGとovmHの間に示され、ovmI と名付けられた。これら3つの遺伝子は近接していて同じ向きで転写されるので、ACCを過剰産生するために使用された。 mithramycin産生株S. argillaceusでのovmGIHの過剰発現は、malonyl-CoAの細胞内濃度の増加と、早期発酵時間でのacetyl-CoAプールの減少を導いたので、acetyl-CoA→malonyl-CoAへの進行性の変換と、ovmGIHがactive ACCをコードしたことを示す。 ovmGIHの過剰発現株は、発酵4日目以降にコントロール株より高い量のmithramycinを産生した。 Related Reference ACC O
- ovmI (Ovied_00195, AJ632203 19956-20165, +): acyl-CoA carboxylase epsilon subunit. malonyl-CoA; 2.1 modification addition of extender units; EC 6.4.1.-
  PMID 24148183: Engineering precursor metabolite pools for increasing production of antitumor mithramycins in Streptomyces argillaceus. (Metab Eng. , 2013) Curator's comment: mithramycin産生改善を目的とした論文。 mithramycinのpolyketide aglyconeはmalonyl-CoAを縮合して形成される。そのため、malonyl-CoAを合成するacetyl-CoA carboxylase(ACC)を過剰発現することでmalonyl-CoAの細胞内プールを増やし、mithramycin産生を拡大しようとした。 oviedomycin gene clusterは、ACCのβ- and α-chainsにとても似たタンパクをコードする2つの遺伝子(ovmG and ovmH)を含むことがわかっている。oviedomycin DNA配列のより深い解析から、ACCのputative ε-chainをコードするだろう3つめの遺伝子の存在がovmGとovmHの間に示され、ovmI と名付けられた。これら3つの遺伝子は近接していて同じ向きで転写されるので、ACCを過剰産生するために使用された。 mithramycin産生株S. argillaceusでのovmGIHの過剰発現は、malonyl-CoAの細胞内濃度の増加と、早期発酵時間でのacetyl-CoAプールの減少を導いたので、acetyl-CoA→malonyl-CoAへの進行性の変換と、ovmGIHがactive ACCをコードしたことを示す。 ovmGIHの過剰発現株は、発酵4日目以降にコントロール株より高い量のmithramycinを産生した。 Related Reference ACC O86518 PmId PMID 11526020: Role of an essential acyl coenzyme A carboxylase in the primary and secondary metabolism of Streptomyces coelicolor A3(2). (Appl Environ Microbiol. , 2001) PMID 12048195: Kinetic and structural analysis of a new group of Acyl-CoA carboxylases found in Streptomyces coelicolor A3(2). (J Biol Chem. , 2002) Curator's comment: BLAST id45% Streptomyces coelicolor (strain ATCC BAA-471 / A3(2) / M145)_SCO5536 Uncharacterized protein AccEに相当するエントリー。 --- [PMID: 11526020](2001) accB and accEをクローニング、E.coliで発現し、biotinylated protein AccA1 or AccA2の存在下で酵素活性の再構成を確認。 AccEが追加で存在すると酵素複合体の活性をかなり拡大するので、この小さなpolypeptideがacyl-CoA carboxylaseの機能的な要素であると示唆される
- ovmH (Ovied_00200, AJ632203 20498-22216, +): acyl-CoA carboxylase alpha subunit. malonyl-CoA; 2.1 modification addition of extender units; EC 6.4.1.-
  PMID 15368568: Genetic organization of the biosynthetic gene cluster for the antitumor angucycline oviedomycin in Streptomyces antibioticus ATCC 11891. (Chembiochem. , 2004) PMID 12027768: Oviedomycin, an unusual angucyclinone encoded by genes of the oleandomycin-producer Streptomyces antibioticus ATCC11891. (J Nat Prod. , 2002) PMID 24148183: Engineering precursor metabolite pools for increasing production of antitumor mithramycins in Streptomyces argillaceus. (Metab Eng. , 2013) Curator's comment: [PMID: 15368568](2004) oviedomycin生合成gene clusterの配列解析。 OvmH: acetyl-CoA carboxylase, alpha-chain (biotin-containing subunit) OvmG and OvmHは、acetyl-CoA carboxylase complexのbeta- and alpha-chainsに似ている。 この酵素複合体が担うのはacetyl-CoA→malonyl-CoAへの変換。 他のangucycline生合成clusterでも、ひとつまたは両方のsubunitをコードする遺伝子が見られる。 ovmH-less cosmid clone = cosAB50は通常と変わらぬ比率のoviedomycinを産生する(これは[PMID:12027768]での結果)のでoviedomycin生合成に全く必須ではないが、もっと効率的な過程には必要なのかもしれない。 --- [PMID: 24148183](2013) mithramycin産生改善を目的とした論文。 mithramycinのpolyketide aglyconeはmalonyl-CoAを縮合して形成される。そのため、malonyl-CoAを合成するacetyl-CoA carboxylase(ACC)を過剰発現することでmalonyl-CoAの細胞内プールを増やし、mithramycin産生を拡大しようとした。 oviedomycin gene clusterは、ACCのβ- and α-chainsにとても似たタンパクをコードする2つの遺伝子(ovmG and ovmH)を含むことがわかっている。oviedomycin DNA配列のより深い解析から、ACCのputative ε-chainをコードするだろう3つめの遺伝子の存在がovmGとovmHの間に示され、ovmI と名付けられた。これら3つの遺伝子は近接していて同じ向きで転写されるので、ACCを過剰産生するために使用された。 mithramycin産生株S. argillaceusでのovmGIHの過剰発現は、malonyl-CoAの細胞内濃度の増加と、早期発酵時間でのacetyl-CoAプールの減少を導いたので、acetyl-CoA→malon
- Ovied_00210 (AJ632203 22765-22247, -): putative MarR family transcriptional regulator. 4.1 transcriptional regulator
  note: ORF4
  PMID 15368568: Genetic organization of the biosynthetic gene cluster for the antitumor angucycline oviedomycin in Streptomyces antibioticus ATCC 11891. (Chembiochem. , 2004) Curator's comment: oviedomycin生合成gene clusterの報告。 ORF4: MarR family repressor (multiple antibiotic resistance) このORFは、おそらくoviedomycin生合成に関連しないと述べられている。 Family/Domain FD IPR000835 Curator's comment: [IPR000835] HTH transcriptional regulator, MarR (Family)
- fabG (Ovied_00220, AJ632203 22849-23652, +): putative 3-oxoacyl-[acyl-carrier-protein] reductase putative beta-ketoacyl-acyl carrier protein reductase. 5.1 general function; EC 1.1.1.100
  note: ORF5; FabG homologue
  PMID 15368568: Genetic organization of the biosynthetic gene cluster for the antitumor angucycline oviedomycin in Streptomyces antibioticus ATCC 11891. (Chembiochem. , 2004) Curator's comment: oviedomycin生合成gene clusterの報告。 ORF5: beta-ketoacyl-ACP reductase, lipid metabolism このORFは、おそらくoviedomycin生合成に関連しないと述べられている。 Related Reference ACC A5HIF6 PmId Curator's comment: Blast 49th, id36%, 2e-28 Pseudomonas putida_fabG 3-oxoacyl-acyl-carrier-protein reductase Pseudomonas putida KCTC1639から、(R)-specific 2-enoyl-CoA hydratase_PhaJ と、3-ketoacyl-acyl carrier protein reductase_FabG をクローニングし、medium-chain-length polyhydroxyalkanoate (mcl-PHA)のための(R)-3-hydroxyalkanoate monomer unitsを過剰補給するために親株で増幅した。 phaJの過剰発現はmcl-PHAを増やすが、fabGの過剰発現では逆に抑制する傾向にあった。これはおそらく、 (R)-3-hydroxyalkanoate monomer units → 3-ketoacyl-CoA への可逆反応のせいである。 ACC O54438 PmId Curator's comment: Blast 250th, id35%, 7e-26 Pseudomonas aeruginosa_fabG 3-oxoacyl-[acyl-carrier-protein] reductase P.aeruginosaのFatty Acid Biosynthetic Gene ClusterをCharacterization. NADPH binding signature AX2GXGX2AX6G near the NH2 terminus, fabG knockout mutation単離できない。 in vitro Fab synthesis systemで脂肪酸鎖長延長に精製FabG必須。
- Ovied_00230 (AJ632203 23903-24418, +): hypothetical protein. 5.4 hypothetical protein
  note: ORF6
  PMID 15368568: Genetic organization of the biosynthetic gene cluster for the antitumor angucycline oviedomycin in Streptomyces antibioticus ATCC 11891. (Chembiochem. , 2004) Curator's comment: oviedomycin生合成gene clusterの報告。 ORF6: unknown このORFは、おそらくoviedomycin生合成に関連しないと述べられている。
- Ovied_00240 (AJ632203 24415-24720, +): hypothetical protein(fragment). 5.4 hypothetical protein

PKS Type: TypeII
Starter Unit: acetyl-CoA
Chain Length: 10
Sugar Unit: none
Classification: Angucycline, Benzanthraquinone
Activity: Antitumor
Composition: C19H10O7, Oviedomycin

References
Oviedomycin, an unusual angucyclinone encoded by genes of the oleandomycin-producer Streptomyces antibioticus ATCC11891. Mendez C, Kunzel E, Lipata F, Lombo F, Cotham W, Walla M, Bearden DW, Brana AF, Salas JA, Rohr J. J Nat Prod. 65 (2002) 779-82, PMID 12027768
Genetic organization of the biosynthetic gene cluster for the antitumor angucycline oviedomycin in Streptomyces antibioticus ATCC 11891. Lombo F, Brana AF, Salas JA, Mendez C. Chembiochem. 5 (2004) 1181-7, PMID 15368568
Elucidation of oxygenation steps during oviedomycin biosynthesis and generation of derivatives with increased antitumor activity. Lombo F, Abdelfattah MS, Brana AF, Salas JA, Rohr J, Mendez C. Chembiochem. 10 (2009) 296-303, PMID 18988223
Engineering precursor metabolite pools for increasing production of antitumor mithramycins in Streptomyces argillaceus. Zabala D, Brana AF, Florez AB, Salas JA, Mendez C. Metab Eng. 20 (2013) 187-97, PMID 24148183